Organism: Homo sapiens
Specific function: Mitochondrial carrier mediating the transport of coenzyme A (CoA) in mitochondria in exchange for intramitochondrial (deoxy)adenine nucleotides and adenosine 3',5'-diphosphate.

Gene Ontology
Cellular component: mitochondrial inner membrane; integral to membrane; mitochondrion
Molecular function: coenzyme A transmembrane transporter activity; ATP transmembrane transporter activity; AMP transmembrane transporter activity; ADP transmembrane transporter activity; adenosine-diphosphatase activity

Protein: Mitochondrial coenzyme A transporter SLC25A42 (gene SLC25A42, UniProt Q86VD7, HMDBP11930, locus 19p13.11); also called Solute carrier family 25 member 42